Acrolein
Oryctolagus cuniculus, Comparative Toxicogenomics Database, MeSH D000171

Acrolein binds to protein:
- ACTG1 (PMID 17291982)
- PDGFRB (PMID 16527993)

Acrolein affects the metabolism of protein:
- ACTG1 (PMID 17291982)

Interactions in context:
- Acrolein inhibits the reaction [Zinc binds to MT2 protein] (PMID 16930132)
